MNXR201187: reaction in the MetaNetX namespace

Reaction: diphosphate + octanal + NADP(+) + AMP = H(+) + ATP + NADPH + octanoate
Mass and charge balanced.
Compounds:
- diphosphate (MNXM11; chebi:33019), HO7P2, charge -3, SMILES [H]OP(=O)([O-])OP(=O)([O-])[O-]
- octanal (MNXM2705; chebi:17935), C8H16O, charge 0, SMILES CCCCCCCC=O
- NADP(+) (MNXM5; chebi:58349), C21H25N7O17P3, charge -3, SMILES NC(=O)C1=CC=C[N+]([C@@H]2O[C@H](COP(=O)([O-])OP(=O)([O-])OC[C@H]3O[C@@H](N4C=NC5=C4N=CN=C5N)[C@H](OP(=O)([O-])[O-])[C@@H]3O)[C@@H](O)[C@H]2O)=C1
- AMP (MNXM728294; chebi:456215), C10H12N5O7P, charge -2, SMILES NC1=NC=NC2=C1N=CN2[C@@H]1O[C@H](COP(=O)([O-])[O-])[C@@H](O)[C@H]1O
- H(+) (MNXM1; mnx:PROTON), H, charge 1, SMILES [H+]
- ATP (MNXM3; chebi:30616), C10H12N5O13P3, charge -4, SMILES NC1=NC=NC2=C1N=CN2[C@@H]1O[C@H](COP(=O)([O-])OP(=O)([O-])OP(=O)([O-])[O-])[C@@H](O)[C@H]1O
- NADPH (MNXM738702; chebi:57783), C21H26N7O17P3, charge -4, SMILES NC(=O)C1=CN([C@@H]2O[C@H](COP(=O)([O-])OP(=O)([O-])OC[C@H]3O[C@@H](N4C=NC5=C4N=CN=C5N)[C@H](OP(=O)([O-])[O-])[C@@H]3O)[C@@H](O)[C@H]2O)C=CC1
- octanoate (MNXM750; chebi:25646), C8H15O2, charge -1, SMILES CCCCCCCC(=O)[O-]

The same reaction in each source database:
- Rhea 68932: octanoate + NADPH + ATP + H(+) = octanal + AMP + diphosphate + NADP(+)
